EC 4.4.1.6: S-alkylcysteine lyase (BRENDA)
Reaction: an S-alkyl-L-cysteine + H2O = an alkyl thiol + NH3 + pyruvate
Class: Lyases > Carbon-sulfur lyases > Carbon-sulfur lyases (only sub-subclass identified to date)
Synonyms: alkyl cysteine lyase, alkylcysteine lyase, lyase, S-alkylcysteine, S-alkyl-L-cysteinase, S-alkyl-L-cysteine lyase, S-alkyl-L-cysteine sulfoxide lyase, S-alkylcysteinase, S-alkylcysteine alpha,beta-lyase